EC 5.3.99.9: neoxanthin synthase (BRENDA)
Reaction: violaxanthin = neoxanthin
Class: Isomerases > Intramolecular oxidoreductases > Other intramolecular oxidoreductases
Synonyms: ABA4, NSY, NXS, VmNSY
KEGG pathways: Biosynthesis of secondary metabolites; Carotenoid biosynthesis
MetaCyc pathways: abscisic acid biosynthesis; neoxanthin biosynthesis

Protein:
- Prunus avium [Goetz 2018]
- genotypes VRT-32-1, EC-521086, and red stage genotype EC-521086; Solanum lycopersicum [Smita 2013]
- plants growing naturally in a forest in Oulu, Finland; Vaccinium myrtillus [Karppinen 2013]
- NSY (Q9LWA6) (L. cv. Phillippino); Solanum lycopersicum [Bouvier 2000]
- NXS (Q9M424); Solanum tuberosum [Al-Babili 2000]

Natural substrates and products:
- violaxanthin -> neoxanthin; Vaccinium myrtillus, Solanum lycopersicum [Karppinen 2013, Smita 2013]

Function:
- metabolism (the gene encoding the enzyme is involved in catabolism of lycopene into different carotenoids); Solanum lycopersicum [Smita 2013]

Expression:
- down-regulated (gene NXS is downregulated at red stage of fruit ripening in red stage genotype EC-521086); Solanum lycopersicum [Smita 2013]
- up-regulated (the enzyme expression is increased during the end of paradormancy until leaf fall); Prunus avium [Goetz 2018]

Localisation:
- chloroplast; Prunus avium [Goetz 2018]

Source tissue:
- gene NXS expression analysis in different genotypes, overview; Solanum lycopersicum [Smita 2013]
- bud; Prunus avium [Goetz 2018]
- fruit (gene NXS is expressed at relatively lower level at breaker and red-ripe stages in genotype EC-521086); Solanum lycopersicum [Smita 2013]
- fruit (high expression level in berries, expression increases markedly at the onset of berry ripening along with the accumulation of abscisic acid. Quantitative real-time PCR enzyme expression analysis during fruit development); Vaccinium myrtillus [Karppinen 2013]
- fruit (mature green, pink and red); Solanum lycopersicum [Bouvier 2000]
- seedling; Solanum lycopersicum [Bouvier 2000]

Cloning:
- expression in Escherichia coli or transfection of Nicotiana benthamiana leaves; Solanum lycopersicum [Bouvier 2000]
- gene NXS, expression analysis in different genotypes, overview; Solanum lycopersicum [Smita 2013]
- gene VmNSY, DNA and amino acid sequence determination and analysis, sequence comparisons; Vaccinium myrtillus [Karppinen 2013]
- plant protoplasts obtained from Arabidopsis thaliana tissue culture and Nicotiana tabacum leaves are transformed with the full length cDNA under control of the 35S CaMV promoter by electroporation and PEG; Solanum tuberosum [Al-Babili 2000]

Names used:
- ABA4; Vaccinium myrtillus [Karppinen 2013]
- NSY; Vaccinium myrtillus [Karppinen 2013]
- NXS; Solanum lycopersicum, Prunus avium [Smita 2013, Goetz 2018]
- VmNSY; Vaccinium myrtillus [Karppinen 2013]

References:
[Bouvier 2000] Bouvier, F.; D‘Harlingue, A.; Backhaus, R.A.; Kumagai, M.H.; Camara, B. Identification of neoxanthin synthase as a carotenoid cyclase paralog (2000), Eur. J. Biochem., 267, 6346-6352.
[Al-Babili 2000] Al-Babili, S.; Hugueney, P.; Schledz, M.; Welsch, R.; Frohnmeyer, H.; Laule, O.; Beyer, P. Identification of a novel gene coding for neoxanthin synthase from Solanum tuberosum (2000), FEBS Lett., 485, 168-172.
[Karppinen 2013] Karppinen, K.; Hirvelae, E.; Nevala, T.; Sipari, N.; Suokas, M.; Jaakola, L. Changes in the abscisic acid levels and related gene expression during fruit development and ripening in bilberry (Vaccinium myrtillus L.) (2013), Phytochemistry, 95, 127-134.
[Smita 2013] Smita, S.; Rajwanshi, R.; Lenka, S.; Katiyar, A.; Chinnusamy, V.; Bansal, K. Comparative analysis of fruit transcriptome in tomato (Solanum lycopersicum) genotypes with contrasting lycopene contents (2013), Plant Mol. Biol. Rep., 31, 1384-1396.
[Goetz 2018] Goetz, K.; Naher, J.; Fettke, J.; Chmielewski, F. Changes of proteins during dormancy and bud development of sweet cherry (Prunus avium L.) (2018), Sci. Hortic., 239, 41-49 .